4-Hydroxyacetophenone degradation pathway (EAWAG Biocatalysis/Biodegradation Database)

One of the aerobic strategies used by microorganisms to degrade ketones is to perform the Baeyer-Villiger oxidation to form an ester, which can then be readily hydrolyzed. The metabolism of cyclic and aliphatic ketones, for example, the biodegradation of cyclohexanone (Donoghue et al., 1975) and 2-tridecanone (Britton et al., 1977), has been reported. In addition, the degradation of aryl ketones, such as 4-hydroxyacetophenone (Tanner et al., 2000), can also proceed by formation of an ester by the action of a Baeyer-Villiger type of monooxygenase.
Organisms known to start this pathway: Pseudomonas fluorescens ACB; Pseudomonas putida JD1.

Reactions in order from the starting compound:
1. 4-Hydroxyacetophenone + NADPH + H+ + O2 => 4-Hydroxyphenyl acetate + NADP+ + H2O; catalysed by 4-hydroxyacetophenone monooxygenase (EC 1.14.13.-); rule bt0423: Acetophenone derivative to Acetylphenol derivative; reference: Tanner A, Hopper DJ. J Bacteriol (2000) 182(23): 6565-9.
2. 4-Hydroxyphenyl acetate + OH- => Acetate + Hydroquinone; catalysed by arylesterase (EC 3.1.1.2); rule bt0024: Ester to Alcohol + Carboxylate; reference: Tanner A, Hopper DJ. J Bacteriol (2000) 182(23): 6565-9.

Text map:
                  4-Hydroxyacetophenone <------ from the Bisphenol A Pathway
                  Pseudomonas putida JD1
                Pseudomonas fluorescens ACB
                           |
                           |
                           | 4-hydroxyacetophenone
                           | monooxygenase
                           |
                           v
                 4-Hydroxyphenyl Acetate
                           |
                           |
                           | arylesterase
                           |
                           v
                      Hydroquinone
                           |
                           |
                           |
                           |
                           v
                         to the
                  4-Nitrophenol Pathway